Cefmenoxime
Danio rerio, Comparative Toxicogenomics Database, MeSH D015281

Cefmenoxime results in decreased expression of mRNA:
- adra2c, nppa, tnni1c, urp2 (PMID 29596928)
- cnnm2a, slc12a3 (PMID 29689360)

Cefmenoxime results in increased expression of mRNA:
- htr2b, sgcg, synpo2la (PMID 29596928)
- has1 (PMID 29689360)

Cefmenoxime affects the expression of mRNA:
- has1 (PMID 29689360)

Effects on cell and tissue processes:
- Cefmenoxime affects embryonic morphogenesis, in Embryo, Nonmammalian (PMID 29689360)
- Cefmenoxime results in decreased regulation of heart looping, in Heart (PMID 29596928)
